CFTR: innate immunity interactions
Curated in InnateDB. Organism: Homo sapiens.

SLC9A3R1 (NHERF) physically associates with CFTR (physical association). x-ray crystallography, PMID 11304524